EC 1.1.3.4: glucose oxidase (BRENDA) (part 4 of 13)

Substrates and products (continued):
- L-sorbose + O2 + H2O -> ? (5.8% of D-glucose reactivity); Phanerodontia chrysosporium [Kelley 1988, Kelley 1986]
- L-sorbose + O2 + H2O -> ? (86% relative activity to D-glucose); Pleurotus ostreatus [Shin 1993]
- L-sorbose + O2 -> ? + H2O2 (15% activity compared to beta-D-glucose); Aspergillus niger [Jithendar 2015]
- L-sorbose + O2 -> ? + H2O2 (15% of the activity compared to beta-D-glucose); Aspergillus niger, Aspergillus niger PIL7 [Jagathy 2017]
- L-threitol + O2 -> ?; Streptomyces coelicolor [Van Hellemond 2009]
- maltose + O2 -> ? (21.3% of the activity with D-glucose for the native enzyme, 42.2% for the recombinant enzyme); Talaromyces variabilis [Crognale 2006]
- mannose + O2 + H2O -> ? + H2O2 (1% relative activity to D-glucose); Aspergillus niger [Pazur 1966]
- mannose + O2 + H2O -> ? + H2O2 (7.2% relative activity to D-glucose); Talaromyces variabilis [Garzillo 1995]
- mannose + O2 + H2O -> ? + H2O2 (9% relative activity to D-glucose); Pleurotus ostreatus [Shin 1993]
- mannose + O2 + H2O -> ? + H2O2 (recombinant enzyme); Penicillium amagasakiense [Witt 1998]
- mannose + O2 -> ? + H2O2 (9% of the activity compared to beta-D-glucose); Aspergillus niger, Aspergillus niger PIL7 [Jagathy 2017]
- Rab8, Cdc42, Rho1, and Rho4 are associated with enriched vesicles carrying GOX activity; products: (not stated); Fusarium oxysporum f. sp. lycopersici, Fusarium oxysporum f. sp. lycopersici 4287 [Macias-Sanchez 2011]
- xylitol + O2 -> ? (best substrate); Streptomyces coelicolor, Streptomyces coelicolor A3(2) [Van Hellemond 2009]

Cofactors:
- FAD-binding site studies, active site geometry; Aspergillus niger [Hecht 1993a]
- specification of the relative contribution of structure and dynamics to the catalytic activity, using infrared absorption spectroscopy of the amide I' band, tryptophan fluorescence quenching and hydrogen isotopic exchange on the oxidized and reduced enzymes; Aspergillus niger [Haouz 1998]
- FAD; Aspergillus niger, Penicillium chrysogenum, Penicillium amagasakiense, Fusarium oxysporum f. sp. lycopersici, Penicillium adametzii [Eriksson 1987, Tsuge 1975, Constantinides 1973, Hecht 1993a, Haouz 1998, Akhtar 2002, Ivanova 2003, Guo 2010, Wong 2008, Gao 2009, Bankar 2009, Paz-Alfaro 2009, Guiseppi-Elie 2009, Wu 2009, Hashemifard 2010, Macias-Sanchez 2011, Eryomin 2009, Bhatti 2009, Courjean 2011, Wang 2010, Holland 2011, Mecheri 2015, Ansari 2016, Halalipour 2017, Zia 2013]
- FAD; further papers [Suraniti 2013, Balistreri 2016, Meng 2014, Sim 2016, Tribst 2014, Blazic 2013, Todde 2014, Jithendar 2015, Mano 2019]
- FAD (1.5 mol of flavin per mol of protein); Phanerodontia chrysosporium [Kelley 1986]
- FAD (1.76 nmol FAD per nmol enzyme); Talaromyces pinophilus [Rando 1997]
- FAD (2 mol per mol of enzyme); Phanerodontia chrysosporium, Aspergillus niger, Penicillium amagasakiense [Kelley 1988, Pazur 1966, Bentley 1963]
- FAD (4 mol flavin per mol of enzyme); Pleurotus ostreatus [Shin 1993]
- FAD (a flavoenzyme with a tightly but non-covalently bound FAD cofactor); Aspergillus niger [Vuong 2016]
- FAD (a flavoprotein, the flavin cofactor is covalently linked to the polypeptide chain, covalent anchoring of the FAD cofactor is an autocatalytic process and that only occurs upon correct folding of the polypeptide chain); Streptomyces coelicolor [van Bloois 2009]
- FAD (bound); Talaromyces variabilis [Crognale 2006]
- FAD (coenzyme FAD acts as electron shuttle during catalytic action of the enzyme. The FAD extinction is used for enzyme quantification); Talaromyces funiculosus [Semashko 2013]
- FAD (covalently bound to the recombinant protein of Mala s12, flavin content per monomer of protein calculated); Malassezia sympodialis [Zargari 2007]
- FAD (defined as flavoprotein oxidase, two very tightly bound FAD molecules per dimer, kinetic behavior); Aspergillus niger, Penicillium amagasakiense [Bright 1975]
- FAD (dependent on, the FAD cofactor is not covalently but tightly bound to the enzyme domain, that consists of a five-stranded beta-sheet sandwiched between a three-stranded beta-sheet and three alpha-helices); Aspergillus niger [Marin-Navarro 2015]
- FAD (dimerization is only possible with the proper incorporation of the cofactor in the FAD-binding pocket); Penicillium amagasakiense [Witt 2000]
- FAD (dissociation of FAD from the holoenzyme is responsible for the thermal inaction of the enzyme); Aspergillus niger [Gouda 2003]
- FAD (each monomer has one co-enzyme molecule of FAD, which acts as an electron receptor during catalysis); Aspergillus niger [Sattari 2013]
- FAD (each subunit of dimeric GOD contains one tightly bound FAD as cofactor); Aspergillus niger [Altikatoglu 2010]
- FAD (electron transfer between FAD centers and metal electrodes after chemical modification of enzyme); Aspergillus niger [Degani 1988]
- FAD (flavin-dependent oxidase with covalently linked FAD which is located at the bottom of a funnel-shaped pocket that forms the active site); Streptomyces coelicolor [Forneris 2008]
- FAD (flavoenzyme); Penicillium sp. [Simpson 2007]
- FAD (not detectable in honey enzyme); cellular organism [Schepartz 1964]
- FAD (semiempirical quantum chemical calculations are used to investigate the role of FAD in the catalytic oxidation of glucose. Only the hydride ion is transferred to the FAD coenzyme); Aspergillus niger [Meyer 1998]
- FAD (the active site holds the tightly, non-covalently bound FAD cofactor); Aspergillus niger [Kovacevic 2014]
- FAD enzyme pen-GOx contains one mol of tightly but not covalently bound FAD cofactor at the active site of each subunit. The FAD-binding domain of GOx is formed by a beta-sheet lid. The lid prevents the release of FAD from the dimer. Loosening of tertiary structure leads to opening of this lid, causing FAD loss anddissociation of the dimer. Loss of FAD from GOx is concurrent with tertiary structure loss. FAD, especially isoalloxazine, is important for the catalytic activity for beta-D-glucose. The binding of FAD cofactor also plays a key role on the catalytic activity of flavoproteins for the correct folding, assembly and protein stability. The three-dimensional structure of the glucose oxidase is stabilized by FAD, which can act as a redox carrier in catalysis; Penicillium amagasakiense [Janati-Fard 2016]
- flavin (both the thermal and chemical denaturation of the enzyme cause dissociation of the flavin cofactor); Aspergillus niger [Zoldak 2004]
- Flavin-hypoxanthine dinucleotide (FHD, can substitute FAD); Aspergillus niger [Tsuge 1975]

Metals and ions:
- no activition by Ca2+ and Ba2+ at 1 mM; Penicillium expansum [Kim 2005]
- no effect by NaF on enzyme activity; Aspergillus niger [Jithendar 2015]
- the enzyme activity is not significantly affected by 2 mM of Mg2+, Ca2+, Mn2+, Ni2+, Al3+, and Zn2+; Aspergillus niger [Meng 2014]
- CaCl2 (the enzyme shows highest activity at 64°C and with 2 M CaCl2); Goffeauzyma gastrica [Yuivar 2017]
- Co2+ (activates); Aspergillus tubingensis [Kriaa 2020b]
- Cu2+ (active site bound, required); Aspergillus niger [Zhang 2011]
- CuCl2 (1 mM, enhances activity by 25%); Aspergillus niger [Jagathy 2017]
- CuCl2 (activates); Aspergillus niger [Jithendar 2015]
- Iron (the enzyme contains 2 mol of iron per 160000 Da); Aspergillus niger [Tsuge 1975]
- K+ (activates); Aspergillus tubingensis [Kriaa 2020b]
- KCN (1 mM, enhances activity by 15%); Aspergillus niger [Jagathy 2017]
- KCN (activates); Aspergillus niger [Jithendar 2015]
- Li+ (activates); Aspergillus tubingensis [Kriaa 2020b]
- Mg2+ (activates); Aspergillus tubingensis [Kriaa 2020b]
- Mn2+ 5 mM and 10 mM, enzymatic activity of wild-type enzyme is above 100%; Cladosporium neopsychrotolerans [Ge 2020]
- Na+ (required for maximal activity, honey enzyme); cellular organism [Schepartz 1964]
- Zn2+ (activates); Aspergillus tubingensis [Kriaa 2020b]

Activators (+):
- after fifth-instar plant-fed caterpillars are transferred to an artificial diet, their labial salivary GOX activity increases quickly, sugars and secondary metabolites are the possible causes of induction of GOX activity. Chlorogenic acid, rutin, and quercetin (0.2%, dry weight) in the diets have no effect on GOX activity of labial salivary glands.; Helicoverpa armigera [Hu 2008]
- the enzyme interacts with redox mediators, e.g. 9,10-phenantroline-5,6-dione, 9,10-phenanthrenequinone, N-methylphenazonium methyl sulfate, ferrocene, ferrocenecarboxylic acid, alpha-methylferrocenemethanol, ferrocenecarboxaldehyde. 9,10-phenantroline-5,6-dione and 9,10-phenanthrenequinone are the best redox mediators or electron acceptors for this type of GOx. The redox mediators in a reaction mixture containing glucose, GOx and 1,4-benzoquinone lead to a 1.4-7.9fold rise of the 1,4-benzoquinone reduction rate, method evaluation; Talaromyces funiculosus [Semashko 2013]
- 9,10-phenanthrenequinone (highly activating redox mediator); Talaromyces funiculosus [Semashko 2013]
- 9,10-phenanthroline-5,6-dione (highly activating redox mediator); Talaromyces funiculosus [Semashko 2013]
- Ag2+ (1 mM, 90-95% inhibition); Aspergillus niger [Jagathy 2017]
- Al3+ (slight activation); Aspergillus niger [Wu 2017]
- alpha-methylferrocenemethanol; Talaromyces funiculosus [Semashko 2013]
- beta-D-glucose (GOX protein expression levels and GOX enzymatic activities increase with dietary glucose); Helicoverpa armigera [Tang 2012]
- Blue dextran (40% increase of activity as a result of the binding with the enzyme); Aspergillus niger [Solomon 1981]
- CaCl2 (immobilized enzyme, activating factor, considerable increase in activity); Penicillium janthinellum [Kozhukharova 1988]
- casein (immobilized enzyme, activating factor, considerable increase in activity); Penicillium janthinellum [Kozhukharova 1988]
- Co2+ (1 mM, about 90% inhibition); Aspergillus niger [Jagathy 2017]
- CuCl2 (stimulation of activity, 123% relative activity to no addition); Phanerodontia chrysosporium [Kelley 1986]
- Ferrocene; Talaromyces funiculosus [Semashko 2013]
- ferrocenecarboxaldehyde; Talaromyces funiculosus [Semashko 2013]
- ferrocenecarboxylic acid; Talaromyces funiculosus [Semashko 2013]
- ferrocenemethanol (a redox mediator); Penicillium amagasakiense [Suraniti 2013]
- Hg2+ (1 mM, about 85% inhibition); Aspergillus niger [Jagathy 2017]
- KCN (stimulation of activity, 135% relative activity to no addition); Phanerodontia chrysosporium [Kelley 1986]
- KCN (substancial stimulation); Pleurotus ostreatus [Shin 1993]
- N,N-dimethyl-4-nitrosoaniline (a redox mediator); Aspergillus niger [Kovacevic 2014]
- N-methylphenazonium methyl sulfate; Talaromyces funiculosus [Semashko 2013]
- NaF (weak stimulation of activity, 111% relative activity to no addition); Phanerodontia chrysosporium [Kelley 1986]
- Ni2+ (1 mM, about 75% inhibition); Aspergillus niger [Jagathy 2017]
- Os-(tpy)(MeCOOH-bpy)Cl2 (a redox mediator); Penicillium amagasakiense [Suraniti 2013]
- p-chloromercuribenzoate (substancial stimulation); Pleurotus ostreatus [Shin 1993]
- Pb2+ (1 mM, about 25% inhibition); Aspergillus niger [Jagathy 2017]
- Sodium nitrate (substancial stimulation); Pleurotus ostreatus [Shin 1993]
- trehalose (trehalose does not affect Vmax but instead decreases Km and as a result enzyme efficiency is increased); Aspergillus niger [Paz-Alfaro 2009]
- Zn2+ (1 mM, about 55% inhibition); Aspergillus niger [Jagathy 2017]
- Zn2+ (slight activation); Aspergillus niger [Wu 2017]

Inhibitors (-):
- 2.5 or 5 mM N-acetylcysteine prevents glucose/glucose oxidase-induced oxidative stress, mitochondrial damage and apoptosis in H9c2 cells; Aspergillus niger [Kumar 2009]
- a colorimetric method is proposed based on the peroxidase-like activity of Fe3O4 magnetic nanoparticles for screening metal ion inhibitors for glucose oxidase activity. This assay is economical, time-saving and highly-effective with definitely significant reference for the screening of metal ions as glucose oxidase inhibitors; Aspergillus niger [Wu 2017]
- ammonium sulfate does not inhibit glucose oxidase; Penicillium adametzii [Eryomin 2009]
- diethyl dicarbonate, dimethylaminobenzaldehyde, and EDTA do not cause any inhibition at 2 mM. SDS, Tween-20, Tween-80, Triton X-100, NP40, benzalkonium bromide, and sodium cholate do not exhibit a significant effect on the enzyme activity at 2%; Aspergillus niger [Meng 2014]
- glycoprotein from Dioscorea batatas protects mouse thymocytes from glucose/glucose oxidase-induced cell death; Mus musculus [Oh 2008]
- 1-butyl-1-methylpyrrolidinium tetrafluoroborate (the presence of 1-butyl-1-methylpyrrolidinium tetrafluoroborate on the surface of single-walled carbon nanotubes can significantly affect the electrical transfer properties of the nanotube and lead to the decrease of the electrocatalytic activity of the GOx); Aspergillus niger [Wu 2009]
- 1-butyl-3-methylimidazolium tetrafluoroborate (the presence of 1-butyl-3-methylimidazolium tetrafluoroborate on the surface of single-walled carbon nanotubes can significantly affect the electrical transfer properties of the nanotube and lead to the decrease of the electrocatalytic activity of the GOx); Aspergillus niger [Wu 2009]
- 1-butyl-3-methylpyridinium tetrafluoroborate (the presence of 1-butyl-3-methylpyridinium tetrafluoroborate on the surface of single-walled carbon nanotubes can significantly affect the electrical transfer properties of the nanotube and lead to the decrease of the electrocatalytic activity of the GOx); Aspergillus niger [Wu 2009]
- 2,4-dichlorphenoxyacetic acid (decreases the enzyme activity by about 70% at 2 mM); Aspergillus niger [Meng 2014]
- 2-deoxy-D-glucose; Aspergillus niger [Bentley 1963]
- 4-chloromercuribenzoate; Aspergillus niger [Bankar 2009]
- 8-hydroxyquinoline; Pleurotus ostreatus [Shin 1993]
- 8-hydroxyquinoline (11% inhibition at 10 mM); Penicillium amagasakiense [Bentley 1963]
- adenine nucleotides (inhibition of FAD-binding to apoprotein); Aspergillus niger [Swoboda 1969]
- Ag+; Phanerodontia chrysosporium, Aspergillus niger [Kelley 1988, Wong 2008, Bankar 2009, Jithendar 2015, Wu 2017]
- Ag+ (75% inhibition at 10 mM); Phanerodontia chrysosporium [Kelley 1986]
- Ag+ (complete inhibition at 2 mM); Aspergillus niger [Meng 2014]
- Ag+ (inhibition is explained by the high reactivity of this ion for thiol groups essential for enzymic activity); Talaromyces variabilis [Garzillo 1995]
- Ag+ (inhibits oxidation of the reduced FAD moiety competing with molecular oxygen as a hydrogen acceptor); Pleurotus ostreatus [Shin 1993]
- Ag2SO4; Pleurotus ostreatus [Shin 1993]
- AgNO3 (24% activity remains at 10 mM); Talaromyces variabilis [Garzillo 1995]
- AlCl3 (inhibits the enzyme at low concentrations of 5 mM, and inhibits it completely at higher salt concentrations over 0.1 M); Aspergillus niger [Kagan 2013]
- ammonium chloride (mixed-type inhibitor, inhibits glucose oxidase in the culture fluid, glucose oxidase activity decreases by 1.7-1.8times in the presence of 1 M ammonium chloride); Penicillium adametzii [Eryomin 2009]
- arsenite; Aspergillus niger [Wong 2008]
- Ba2+ (70% residual activity at 1 mM); Penicillium chrysogenum [Bhatti 2009]
- Br- (competitive, at low pH); Aspergillus niger, Penicillium amagasakiense [Bright 1975]
- Ca2+; Aspergillus tubingensis [Kriaa 2020b]
- Cd2+ (60% residual activity at 1 mM); Penicillium chrysogenum [Bhatti 2009]
- Cl- (competitive, at low pH); Aspergillus niger, Penicillium amagasakiense [Bright 1975]
- CN- (honey enzyme only); cellular organism [Schepartz 1964]
- CN- (not inhibitory); Phanerodontia chrysosporium [Kelley 1988, Kelley 1986]
- Co2+; Aspergillus niger [Jithendar 2015]
- Cu2+; Aspergillus niger, Aspergillus tubingensis [Wong 2008, Bankar 2009, Kriaa 2020b, Wu 2017]
- Cu2+ (30% residual activity at 1 mM); Penicillium chrysogenum [Bhatti 2009]
- Cu2+ (complete inhibition at 2 mM); Aspergillus niger [Meng 2014]
- CuCl2 (6.5% activity remains at 10 mM); Talaromyces variabilis [Garzillo 1995]
- CuSO4 (66% inhibition at 1 mM); Talaromyces purpureogenus [Nakamatsu 1975]
- CuSO4 (not inhibitory); Phanerodontia chrysosporium [Kelley 1988, Kelley 1986]
- D-arabinose; Aspergillus niger [Bentley 1963]
- D-glucono-delta-lactone (weak competitive inhibitor of GOD); Penicillium chrysogenum [Bhatti 2009]
- dimedone; Aspergillus niger [Bankar 2009]
- dimedone (not inhibitory); Talaromyces purpureogenus [Nakamatsu 1975]
- dimedone (partial); Penicillium amagasakiense [Bentley 1963]
- DTNB (complete inhibition at 2 mM); Aspergillus niger [Meng 2014]
- DTT (complete inhibition at 2 mM); Aspergillus niger [Meng 2014]
- F- (competitive, at low pH); Aspergillus niger, Penicillium amagasakiense [Bright 1975]
- F- (not inhibitory); Phanerodontia chrysosporium [Kelley 1988, Kelley 1986]
- Fe2+; Aspergillus tubingensis [Kriaa 2020b]
- Fe2+ (complete inhibition at 2 mM); Aspergillus niger [Meng 2014]
- Fe3+ 10 mM, wild-type enzyme retains approximately 80% of its activity, mutant enzyme Y169C/A211C retains 50-60% activity; Cladosporium neopsychrotolerans [Ge 2020]
- FeSO4 (inhibition of enzyme production); Talaromyces purpureogenus [Nakamatsu 1975]
- fructose (incubation of Aspergillus niger glucose oxidase with 100 mM fructose for 8 days results in 88% loss in activity); Aspergillus niger [Jairajpuri 2008]
- glucose (incubation of Aspergillus niger glucose oxidase with 100 mM glucose for 8 days results in 71% loss in activity); Aspergillus niger [Jairajpuri 2008]
- H2O2 (encapsulation of the enzyme in the liposomes composed of 1-palmitoyl-2-oleoyl-sn-glycero-3-phosphocholine increases the enzyme stability through its decreased inhibition because of H2O2 produced in glucose oxidation. The glucose oxidase-containing liposomes are completely free of the inhibition even in the complete conversion of 10 mM glucose at 25°C because the H2O2 concentration is kept negligible low both outside and inside liposomes throughout the reaction); Aspergillus niger [Yoshimoto 2004]
- H2O2 (loss of 40% activity on D-glucose at 200 mM H2O2); Aspergillus niger [Vuong 2016]
- Hg2+; Aspergillus niger [Wong 2008, Bankar 2009, Jithendar 2015]
- Hg2+ (35% residual activity at 1 mM); Penicillium chrysogenum [Bhatti 2009]
- Hg2+ (93% inhibition at 2 mM); Aspergillus niger [Meng 2014]
- HgCl2; Pleurotus ostreatus [Shin 1993]
- HgCl2 (complete inhibition at 1 mM); Talaromyces purpureogenus [Nakamatsu 1975]
- hydrazine; Aspergillus niger [Bankar 2009]
- hydrazine (partial); Penicillium amagasakiense [Bentley 1963]
- hydroxylamine; Aspergillus niger [Bankar 2009]
- hydroxylamine (not inhibitory); Talaromyces purpureogenus [Nakamatsu 1975]
- hydroxylamine (partial); Penicillium amagasakiense [Bentley 1963]
- K+ (97% residual activity at 1 mM); Penicillium chrysogenum [Bhatti 2009]
- lecithin (6% inhibition at 2%); Aspergillus niger [Meng 2014]
- Mg2+ (85% residual activity at 1 mM); Penicillium chrysogenum [Bhatti 2009]
- Mg2+ (total inhibition of the enzyme at a Mg2+ concentration of 1.9 M); Aspergillus niger [Kagan 2013]
- Mn2+; Aspergillus tubingensis [Kriaa 2020b]
- Mn2+ 5 mM and 10 mM, enzymatic activity of wild-type enzyme is above 100%, mutant enzyme Y169C/A211C retains 50-60% activity; Cladosporium neopsychrotolerans [Ge 2020]
- Na+ (95% residual activity at 1 mM); Penicillium chrysogenum [Bhatti 2009]
- Na+ (the inhibiting effect of Na+ions is reduced at Na+concentrations over 0.5 M); Aspergillus niger [Kagan 2013]
- NaCl (50% inhibition at a concentration of 4%); Talaromyces purpureogenus [Nakamatsu 1975]
- NaF (72% activity remains at 10 mM); Talaromyces variabilis [Garzillo 1995]
- NaF (decreases the enzyme activity by about 5% at 2 mM); Aspergillus niger [Meng 2014]
- NaHSO4 (40% inhibition at 1 mM); Talaromyces purpureogenus [Nakamatsu 1975]
- NaN3; Pleurotus ostreatus [Shin 1993]
- NaN3 (decreases the enzyme activity by about 8% at 2 mM); Aspergillus niger [Meng 2014]

References:
[Kelley 1988] Kelley, R.L.; Reddy, C.A. Glucose oxidase of Phanerochaete chrysosporium (1988), Methods Enzymol., 161, 307-316.
[Kelley 1986] Kelley, R.L.; Reddy, C.A. Purification and characterization of glucose oxidase from ligninolytic cultures of Phanerochaete chrysosporium (1986), J. Bacteriol., 166, 269-274.
[Kozhukharova 1988] Kozhukharova, A.; Kirova, N.; Popova, Y.; Batsalova, K. Properties of glucose oxidase immobilized in gel of polyvinylalcohol (1988), Biotechnol. Bioeng., 32, 245-248.
[Eriksson 1987] Eriksson, K.O.; Kourteva, I.; Yao, K.; Liao, J.L.; Kilar, F.; Hjerten, S. Application of high-performance chromatographic and electrophoretic methods to the purification and characterization of glucose oxidase and catalase from Penicillium chrysogenum (1987), J. Chromatogr., 397, 239-249.
[Solomon 1981] Solomon, B.; Lotan, N.; Katchalski-Katzir, E. Interaction of glucose oxidase with blue dextran (1981), J. Chromatogr., 215, 121-129.
[Tsuge 1975] Tsuge, H.; Natsuaki, O.; Ohashi, K. Purification, properties, and molecular features of glucose oxidase from Aspergillus niger (1975), J. Biochem., 78, 835-843.
[Bright 1975] Bright, H.J.; Porter, D.J.T. Flavoprotein oxidases (1975), The Enzymes, 3rd Ed. (Boyer, P. D. , ed. ), 12, 421-505.
[Constantinides 1973] Constantinides, A.; Vieth, W.R.; Fernandes, P.M. Characterization of glucose oxidase immobilized on collagen (1973), Mol. Cell. Biochem., 1, 127-133.
[Pazur 1966] Pazur, J.H. Glucose oxidase from Aspergillus niger (1966), Methods Enzymol., 9, 82-87.
[Bentley 1963] Bentley, R. Glucose oxidase (1963), The Enzymes, 2nd Ed. (Boyer, P. D. , Lardy, H. , Myrbäck, K. , eds. ), 7, 567-586.
[Nakamatsu 1975] Nakamatsu, T.; Akamatsu, T.; Miyajima, R.; Shio, I. Microbial production of glucose oxidase (1975), Agric. Biol. Chem., 39, 1803-1811.
[Degani 1988] Degani, Y.; Heller, A. Direct electrical communication between chemically modified enzymes and metal electrodes. 2. Methods for bonding electron-transfer relays to glucose oxidase and D-amino-acid oxidase (1988), J. Am. Chem. Soc., 110, 2615-2620.
[Schepartz 1964] Schepartz, A.I.; Subers, M.H. Glucose oxidase of honey. I. Purification and some general properties of the enzyme (1964), Biochim. Biophys. Acta, 85, 228-237.
[Swoboda 1969] Swoboda, B.E.P. The mechanism of binding of flavin-adenine dinucleotide to the apoenzyme of glucose oxidase and evidence for the involvement of multiple bonds (1969), Biochim. Biophys. Acta, 175, 380-387.
[Hecht 1993a] Hecht, H.J.; Kalisz, H.M.; Hendle, J.; Schmid, R.D.; Schomburg, D. Crystal structure of glucose oxidase from Aspergillus niger refined at 2.3 A resolution (1993), J. Mol. Biol., 229, 153-172.
[Shin 1993] Shin, K.S.; Youn, H.D.; Han, Y.H.; Kang, S.O.; Hah, Y.C. Purification and characterization of D-glucose oxidase from white-rot fungus Pleurotus ostreatus (1993), Eur. J. Biochem., 215, 747-752.
[Garzillo 1995] Garzillo, A.M.V.; Di Paolo, S.; Fenice, M.; Petruccioli, M.; Buonocore, V.; Federici, F. Production, purification and characterization of glucose oxidase from Penicillium variabile P16 (1995), Biotechnol. Appl. Biochem., 22, 169-178.
[Rando 1997] Rando, D.; Kohring, G.W.; Giffhorn, F. Production, purification and characterization of glucose oxidase from a newly isolated strain of Penicillium pinophilum (1997), Appl. Microbiol. Biotechnol., 48, 34-40.
[Witt 1998] Witt, S.; Singh, M.; Kalisz, H.M. Structural and kinetic properties of nonglycosylated recombinant Penicillium amagasakiense glucose oxidase expressed in Escherichia coli (1998), Appl. Environ. Microbiol., 64, 1405-1411.
[Haouz 1998] Haouz, A.; Twist, C.; Zentz, C.; Tauc, P.; Alpert, B. Dynamic and structural properties of glucose oxidase enzyme (1998), Eur. Biophys. J., 27, 19-25.
[Akhtar 2002] Akhtar, M.S.; Ahmad, A.; Bhakuni, V. Divalent cation induced changes in structural properties of the dimeric enzyme glucose oxidase: dual effect of dimer stabilization and dissociation with loss of cooperative interactions in enzyme monomer (2002), Biochemistry, 41, 7142-7149.
[Ivanova 2003] Ivanova, E.V.; Ershov, A.Y.; Laurinavicius, V.; Meskus, R.; Ryabov, A.D. Comparative kinetic study of D-glucose oxidation by ruthenium(III) compounds catalyzed by FAD-dependent glucose oxidase and PQQ-dependent glucose dehydrogenase (2003), Biochemistry, 68, 407-415.
[Yoshimoto 2004] Yoshimoto, M.; Miyazaki, Y.; Sato, M.; Fukunaga, K.; Kuboi, R.; Nakao, K. Mechanism for high stability of liposomal glucose oxidase to inhibitor hydrogen peroxide produced in prolonged glucose oxidation (2004), Bioconjug. Chem., 15, 1055-1061.
[Gouda 2003] Gouda, M.D.; Singh, S.A.; Rao, A.G.; Thakur, M.S.; Karanth, N.G. Thermal inactivation of glucose oxidase. Mechanism and stabilization using additives (2003), J. Biol. Chem., 278, 24324-24333.
[Zoldak 2004] Zoldak, G.; Zubrik, A.; Musatov, A.; Stupak, M.; Sedlak, E. Irreversible thermal denaturation of glucose oxidase from Aspergillus niger is the transition to the denatured state with residual structure (2004), J. Biol. Chem., 279, 47601-47609.
[Crognale 2006] Crognale, S.; Pulci, V.; Brozzoli, V.; Petruccioli, M.; Federici, F. Expression of Penicillium variabile P16 glucose oxidase gene in Pichia pastoris and characterization of the recombinant enzyme (2006), Enzyme Microb. Technol., 39, 1230-1235.
[Kim 2005] Kim, H.; Kimura, S.; Ohno, N.; Okadome, M.; Takahashi, H.; Amachi, S.; Shinoyama, H.; Fujii, T. Purification of glucose oxidase and catalase produced by the apple blue mold, Penicillium expansum O-385-10, and their characteristics including the browning of apple fruit (2005), Jpn. J. Food Microbiol., 22, 10-16.
[Simpson 2007] Simpson, C.; Jordaan, J.; Gardiner, N.S.; Whiteley, C. Isolation, purification and characterization of a novel glucose oxidase from Penicillium sp. CBS 120262 optimally active at neutral pH (2007), Protein Expr. Purif., 51, 260-266.
[Zargari 2007] Zargari, A.; Selander, C.; Rasool, O.; Ghanem, M.; Gadda, G.; Crameri, R.; Scheynius, A. Mala s12 is a major allergen in patients with atopic eczema and has sequence similarities to the GMC oxidoreductase family (2007), Allergy, 62, 695-703.
[Van Hellemond 2009] Van Hellemond, E.; Vermote, L.; Koolen, W.; Sonke, T.; Zandvoort, E.; Heuts, D.; Janssen, D.; Fraaije, M. Exploring the biocatalytic scope of alditol oxidase from Streptomyces coelicolor (2009), Adv. Synth. Catal., 351, 1523-1530.
[Guo 2010] Guo, Y.; Lu, F.; Zhao, H.; Tang, Y.; Lu, Z. Cloning and heterologous expression of glucose oxidase gene from Aspergillus niger Z-25 in Pichia pastoris (2010), Appl. Biochem. Biotechnol., 162, 498-509.
[Wong 2008] Wong, C.M.; Wong, K.H.; Chen, X.D. Glucose oxidase: natural occurrence, function, properties and industrial applications (2008), Appl. Microbiol. Biotechnol., 78, 927-938.
[van Bloois 2009] van Bloois, E.; Winter, R.T.; Janssen, D.B.; Fraaije, M.W. Export of functional Streptomyces coelicolor alditol oxidase to the periplasm or cell surface of Escherichia coli and its application in whole-cell biocatalysis (2009), Appl. Microbiol. Biotechnol., 83, 679-687.
[Hu 2008] Hu, Y.H.; Leung, D.W.; Kang, L.; Wang, C.Z. Diet factors responsible for the change of the glucose oxidase activity in labial salivary glands of Helicoverpa armigera (2008), Arch. Insect Biochem. Physiol., 68, 113-121.
[Forneris 2008] Forneris, F.; Heuts, D.; Delvecchio, M.; Rovida, S.; Fraaije, M.; Mattevi, A. Structural analysis of the catalytic mechanism and stereoselectivity in Streptomyces coelicolor alditol oxidase (2008), Biochemistry, 47, 978-985.
[Jairajpuri 2008] Jairajpuri, D.S.; Fatima, S.; Saleemuddin, M. Complexing of glucose oxidase with anti-glucose oxidase antibodies or the F(ab)(2)/F(ab) fragments derived therefrom protects both the enzyme and antibody/antibody fragments against glycation (2008), Biochemistry, 73, 1235-1241.
[Gao 2009] Gao, F.; Courjean, O.; Mano, N. An improved glucose/O2 membrane-less biofuel cell through glucose oxidase purification (2009), Biosens. Bioelectron., 25, 356-361.
[Bankar 2009] Bankar, S.B.; Bule, M.V.; Singhal, R.S.; Ananthanarayan, L. Glucose oxidase - an overview (2009), Biotechnol. Adv., 27, 489-501.
[Oh 2008] Oh, P.; Lim, K. Protective activity of 30 kDa phytoglycoprotein from glucose/glucose oxidase-induced cell death in primary cultured mouse thymocytes (2008), Environ. Toxicol. Pharmacol., 25, 114-120.
[Paz-Alfaro 2009] Paz-Alfaro, K.J.; Ruiz-Granados, Y.G.; Uribe-Carvajal, S.; Sampedro, J.G. Trehalose-mediated thermal stabilization of glucose oxidase from Aspergillus niger (2009), J. Biotechnol., 141, 130-136.
[Guiseppi-Elie 2009] Guiseppi-Elie, A.; Choi, S.; Geckeler, K. Ultrasonic processing of enzymes: Effect on enzymatic activity of glucose oxidase (2009), J. Mol. Catal. B, 58, 118-123.
[Wu 2009] Wu, X.; Zhao, B.; Wu, P.; Zhang, H.; Cai, C. Effects of ionic liquids on enzymatic catalysis of the glucose oxidase toward the oxidation of glucose (2009), J. Phys. Chem. B, 113, 13365-13373.
[Kumar 2009] Kumar, S.; Sitasawad, S.L. N-acetylcysteine prevents glucose/glucose oxidase-induced oxidative stress, mitochondrial damage and apoptosis in H9c2 cells (2009), Life Sci., 84, 328-336.
[Hashemifard 2010] Hashemifard, N.; Mohsenifar, A.; Ranjbar, B.; Allameh, A.; Lotfi, A.S.; Etemadikia, B. Fabrication and kinetic studies of a novel silver nanoparticles-glucose oxidase bioconjugate (2010), Anal. Chim. Acta, 675, 181-184.
[Macias-Sanchez 2011] Macias-Sanchez, K.; Garcia-Soto, J.; Lopez-Ramirez, A.; Martinez-Cadena, G. Rho1 and other GTP-binding proteins are associated with vesicles carrying glucose oxidase activity from Fusarium oxysporum f. sp. lycopersici (2011), Antonie van Leeuwenhoek, 99, 671-680.
[Altikatoglu 2010] Altikatoglu, M.; Basaran, Y.; Arioz, C.; Ogan, A.; Kuzu, H. Glucose oxidase-dextran conjugates with enhanced stabilities against temperature and pH (2010), Appl. Biochem. Biotechnol., 160, 2187-2197.
[Eryomin 2009] Eryomin, A.; Zhukovskaya, L.; Mikhailova, R. Effect of salts and Triton X-100 on ultrafiltration purification and properties of extracellular glucose oxidase from Penicillium adametzii LF F-2044.1 (2009), Appl. Biochem. Microbiol., 45, 248-257.
[Bhatti 2009] Bhatti, H.; Saleem, N. Characterization of glucose oxidase from Penicillium notatum (2009), Food Technol. Biotechnol., 47, 331-335.
[Courjean 2011] Courjean, O.; Mano, N. Recombinant glucose oxidase from Penicillium amagasakiense for efficient bioelectrochemical applications in physiological conditions (2011), J. Biotechnol., 151, 122-129.
[Wang 2010] Wang, Q.; Xu, W.; Wu, P.; Zhang, H.; Cai, C.; Zhao, B. New insights into the effects of thermal treatment on the catalytic activity and conformational structure of glucose oxidase studied by electrochemistry, IR spectroscopy, and theoretical calculation (2010), J. Phys. Chem. B, 114, 12754-12764.
[Tang 2012] Tang, Q.; Hu, Y.; Kang, L.; Wang, C.Z. Characterization of glucose-induced glucose oxidase gene and protein expression in Helicoverpa armigera larvae (2012), Arch. Insect Biochem. Physiol., 79, 104-119.
[Kagan 2013] Kagan, M.; Kivirand, K.; Rinken, T. Modulation of enzyme catalytic properties and biosensor calibration parameters with chlorides: Studies with glucose oxidase (2013), Enzyme Microb. Technol., 53, 278-282.
[Holland 2011] Holland, J.T.; Lau, C.; Brozik, S.; Atanassov, P.; Banta, S. Engineering of glucose oxidase for direct electron transfer via site-specific gold nanoparticle conjugation (2011), J. Am. Chem. Soc., 133, 19262-19265.
[Zhang 2011] Zhang, Y.; Rochefort, D. Activity, conformation and thermal stability of laccase and glucose oxidase in poly(ethyleneimine) microcapsules for immobilization in paper (2011), Process Biochem., 46, 993-1000.
[Witt 2000] Witt, S.; Wohlfahrt, G.; Schomburg, D.; Hecht, H.-J.; Kalisz, H.M. Conserved arginine-516 of Penicillium amagasakiense glucose oxidase is essential for the efficient binding of beta-D-glucose (2000), Biochem. J., 347, 553-559.
[Meyer 1998] Meyer, M.; Wohlfahrt, G.; Knäblein. J.; Schomburg, D. Aspects of the mechanism of catalysis of glucose oxidase: a docking, molecular mechanics and quantum chemical study (1998), J. Comput. Aided Mol. Des., 12, 425-440.
[Mecheri 2015] Mecheri, B.; De Porcellinis, D.; Campana, P.T.; Rainer, A.; Trombetta, M.; Marletta, A.; Oliveira, O.N.; Licoccia, S. Tuning structural changes in glucose oxidase for enzyme fuel cell applications (2015), ACS Appl. Mater. Interfaces, 7, 28311-28318 .
[Semashko 2013] Semashko, T.; Mikhailova, R.; Ramanaviciene, A.; Ramanavicius, A. Specificity of glucose oxidase from Penicillium funiculosum 46.1 towards some redox mediators (2013), Appl. Biochem. Biotechnol., 171, 1739-1749 .
[Ansari 2016] Ansari, Z.; Karimi, A.; Ebrahimi, S.; Emami, E. Improvement in ligninolytic activity of Phanerochaete chrysosporium cultures by glucose oxidase (2016), Biochem. Eng. J., 105, 332-338 .
[Halalipour 2017] Halalipour, A.; Duff, M.R.; Howell, E.E.; Reyes-De-Corcuera, J.I. Glucose oxidase stabilization against thermal inactivation using high hydrostatic pressure and hydrophobic modification (2017), Biotechnol. Bioeng., 114, 516-525 .
[Zia 2013] Zia, M.; Riaz, A.; Rasul, S.; Abbas, R. Evaluation of antimicrobial activity of glucose oxidase from Aspergillus niger EBL-A and Penicillium notatum (2013), Braz. Arch. Biol. Technol., 56, 956-961 .
[Suraniti 2013] Suraniti, E.; Courjean, O.; Gounel, S.; Tremey, E.; Mano, N. Uncovering and redesigning a key amino acid of glucose oxidase for improved biotechnological applications (2013), Electroanalysis, 25, 606-611 .
[Balistreri 2016] Balistreri, N.; Gaboriau, D.; Jolivalt, C.; Launay, F. Covalent immobilization of glucose oxidase on mesocellular silica foams Characterization and stability towards temperature and organic solvents (2016), J. Mol. Catal. B, 127, 26-33 .
[Janati-Fard 2016] Janati-Fard, F.; Housaindokht, M.; Monhemi, H. Investigation of structural stability and enzymatic activity of glucose oxidase and its subunits (2016), J. Mol. Catal. B, 134, 16-24 .
[Meng 2014] Meng, Y.; Zhao, M.; Yang, M.; Zhang, Q.; Hao, J.; Meng, Y. Production and characterization of recombinant glucose oxidase from Aspergillus niger expressed in Pichia pastoris (2014), Lett. Appl. Microbiol., 58, 393-400 .
[Kovacevic 2014] Kovacevic, G.; Blazic, M.; Draganic, B.; Ostafe, R.; Gavrovic-Jankulovic, M.; Fischer, R.; Prodanovic, R. Cloning, heterologous expression, purification and characterization of M12 mutant of Aspergillus niger glucose oxidase in yeast Pichia pastoris KM71H (2014), Mol. Biotechnol., 56, 305-311 .
[Sim 2016] Sim, H.J.; Kim, J.H.; Kook, S.H.; Lee, S.Y.; Lee, J.C. Glucose oxidase facilitates osteogenic differentiation and mineralization of embryonic stem cells through the activation of Nrf2 and ERK signal transduction pathways (2016), Mol. Cell. Biochem., 419, 157-163 .
[Marin-Navarro 2015] Marin-Navarro, J.; Roupain, N.; Talens-Perales, D.; Polaina, J. Identification and structural analysis of amino acid substitutions that increase the stability and activity of Aspergillus niger glucose oxidase (2015), PLoS ONE, 10, e0144289 .
[Tribst 2014] Tribst, A.A.; Cota, J.; Murakami, M.T.; Cristianini, M. Effects of high pressure homogenization on the activity, stability, kinetics and three-dimensional conformation of a glucose oxidase produced by Aspergillus niger (2014), PLoS ONE, 9, e103410 .
[Blazic 2013] Blazic, M.; Kovacevic, G.; Prodanovic, O.; Ostafe, R.; Gavrovic-Jankulovic, M.; Fischer, R.; Prodanovic, R. Yeast surface display for the expression, purification and characterization of wild-type and B11 mutant glucose oxidases (2013), Protein Expr. Purif., 89, 175-180 .
[Todde 2014] Todde, G.; Hovmoeller, S.; Laaksonen, A.; Mocci, F. Glucose oxidase from Penicillium amagasakiense characterization of the transition state of its denaturation from molecular dynamics simulations (2014), Proteins, 82, 2353-2363 .
[Jithendar 2015] Jithendar, T.; Sairam, K.; Verma, V. Research journal of pharmaceutical, biological and chemical sciences purification, characterization, thermostability and shelf life studies of glucose oxidase from Aspergillus niger PIL7 (2015), Res. J. Pharm. Biol. Chem. Sci., 6, 1666-1678 .
[Vuong 2016] Vuong, T.V.; Foumani, M.; MacCormick, B.; Kwan, R.; Master, E.R. Direct comparison of gluco-oligosaccharide oxidase variants and glucose oxidase substrate range and H2O2 stability (2016), Sci. Rep., 6, 37356 .
[Sattari 2013] Sattari, Z.; Pourfaizi, H.; Dehghan, G.; Amani, M.; Moosavi-Movahedi, A. Thermal inactivation and conformational lock studies on glucose oxidase (2013), Struct. Chem., 24, 1105-1110 .
[Yuivar 2017] Yuivar, Y.; Barahona, S.; Alcaino, J.; Cifuentes, V.; Baeza, M. Biochemical and thermodynamical characterization of glucose oxidase, invertase, and alkaline phosphatase secreted by antarctic yeasts (2017), Front. Mol. Biosci., 4, 86 .
[Mano 2019] Mano, N. Engineering glucose oxidase for bioelectrochemical applications (2019), Bioelectrochemistry, 128, 218-240 .
[Kriaa 2020b] Kriaa, M.; Hammami, I.; Sahnoun, M.; Azebou, M.; Triki, M.; Kammoun, R. Purification, biochemical characterization and antifungal activity of a novel Aspergillus tubingensis glucose oxidase steady on broad range of pH and temperatures (2020), Bioprocess Biosyst. Eng., 38, 2155-2166 .
[Ge 2020] Ge, J.; Jiang, X.; Liu, W.; Wang, Y.; Huang, H.; Bai, Y.; Su, X.; Yao, B.; Luo, H. Characterization, stability improvement, and bread baking applications of a novel cold-adapted glucose oxidase from Cladosporium neopsychrotolerans SL16 (2020), Food Chem., 310, 125970 .
[Jagathy 2017] Jagathy, K.; Kalpana, K.; Rajeshkumar, S. Production, optimization, characterization and immobilization of glucose oxidase from Aspergillus species (2017), Res. J. Pharm. Technol., 10, 1924-1928 .
[Wu 2017] Wu, Y.; Chu, L.; Liu, W.; Jiang, L.; Chen, X.; Wang, Y.; Zhao, Y. The screening of metal ion inhibitors for glucose oxidase based on the peroxidase-like activity of nano-Fe3O4 (2017), RSC Adv., 7, 47309-47315 .